ModelSEED biochemistry: EC 1.1.5 (part 1 of 2)

150 reactions.

RXN0-6371.c (rxn26390): H2O + Acceptor + Aldoses <=> Aldonic-Acids + Donor-H2. EC 1.1.5.-; MetaCyc RXN0-6371; not balanced as written (CPDFORMERROR)
RXN0-6371.p (rxn26391): H2O + Acceptor + Aldoses <=> Aldonic-Acids + Donor-H2. EC 1.1.5.-; MetaCyc RXN0-6371; not balanced as written (CPDFORMERROR); obsolete duplicate of rxn26390
unnamed reaction (rxn41012): H2O + 2 ETR-Quinones + (-)-DCA-C <=> H+ + 2 ETR-Quinols + (-)-DCA-CC. EC 1.1.5.h; MetaCyc RXN-18023
unnamed reaction (rxn44706): H2O + 2 ETR-Quinones + (+)-DCA-C <=> H+ + 2 ETR-Quinols + (+)-DCA-CC. EC 1.1.5.i; MetaCyc RXN-18025
D-glucose:ubiquinone oxidoreductase (rxn07122): D-Glucose + Q <=> Gluconolactone + QH2. EC 1.1.5.2; KEGG R06620
D-glucose:ubiquinone oxidoreductase (rxn15632): beta-D-Glucose + Q <=> Gluconolactone + QH2. EC 1.1.5.2; KEGG R06620
D-glucose:ubiquinone oxidoreductase (rxn15633): Q + alpha-D-Glucose <=> Gluconolactone + QH2. EC 1.1.5.2; KEGG R06620
membrane-bound glucose dehydrogenase (rxn19778): beta-D-Glucose + Ubiquinones <=> Gluconolactone + Ubiquinols. EC 1.1.5.2; MetaCyc GLUCDEHYDROG-RXN, RXN0-6373; also called D-glucose:ubiquinone oxidoreductase; Glucose dehydrogenase (pyrroloquinoline-quinone); Quinoprotein glucose dehydrogenase; bound glucose dehydrogenase
membrane-bound glucose dehydrogenase (rxn19786): beta-D-Glucose + Ubiquinones <=> Gluconolactone + Ubiquinols. EC 1.1.5.2; MetaCyc GLUCDEHYDROG-RXN, RXN0-6373; also called D-glucose:ubiquinone oxidoreductase; Glucose dehydrogenase (pyrroloquinoline-quinone); Quinoprotein glucose dehydrogenase; bound glucose dehydrogenase; obsolete duplicate of rxn19778, rxn27880
Quinoprotein glucose dehydrogenase (rxn27880): beta-D-Glucose + Ubiquinones <=> Gluconolactone + Ubiquinols. EC 1.1.5.2; MetaCyc GLUCDEHYDROG-RXN, RXN0-6373; also called D-glucose:ubiquinone oxidoreductase; Glucose dehydrogenase (pyrroloquinoline-quinone); bound glucose dehydrogenase; glucose dehydrogenase; obsolete duplicate of rxn19778, rxn19786
membrane-bound glucose dehydrogenase (rxn36726): beta-D-Glucose + Ubiquinone-8 => Gluconolactone + Ubiquinol-8. EC 1.1.5.2; MetaCyc GLUCDEHYDROG-RXN, RXN0-6373; also called D-glucose:ubiquinone oxidoreductase; Glucose dehydrogenase (pyrroloquinoline-quinone); Quinoprotein glucose dehydrogenase; bound glucose dehydrogenase
membrane-bound glucose dehydrogenase (rxn36727): beta-D-Glucose + Ubiquinone-9 => Gluconolactone + ubiquinol(9). EC 1.1.5.2; MetaCyc GLUCDEHYDROG-RXN, RXN0-6373; also called D-glucose:ubiquinone oxidoreductase; Glucose dehydrogenase (pyrroloquinoline-quinone); Quinoprotein glucose dehydrogenase; bound glucose dehydrogenase
membrane-bound glucose dehydrogenase (rxn36728): beta-D-Glucose + Ubidecarenone => Gluconolactone + ubiquinol(10). EC 1.1.5.2; MetaCyc GLUCDEHYDROG-RXN, RXN0-6373; also called D-glucose:ubiquinone oxidoreductase; Glucose dehydrogenase (pyrroloquinoline-quinone); Quinoprotein glucose dehydrogenase; bound glucose dehydrogenase
membrane-bound glucose dehydrogenase (rxn36729): beta-D-Glucose + Ubiquinone-8 => Gluconolactone + Ubiquinol-8. EC 1.1.5.2; MetaCyc GLUCDEHYDROG-RXN, RXN0-6373; also called D-glucose:ubiquinone oxidoreductase; Glucose dehydrogenase (pyrroloquinoline-quinone); Quinoprotein glucose dehydrogenase; bound glucose dehydrogenase; obsolete duplicate of rxn36726, rxn39001
membrane-bound glucose dehydrogenase (rxn36730): beta-D-Glucose + Ubiquinone-9 => Gluconolactone + ubiquinol(9). EC 1.1.5.2; MetaCyc GLUCDEHYDROG-RXN, RXN0-6373; also called D-glucose:ubiquinone oxidoreductase; Glucose dehydrogenase (pyrroloquinoline-quinone); Quinoprotein glucose dehydrogenase; bound glucose dehydrogenase; obsolete duplicate of rxn36727, rxn39002
membrane-bound glucose dehydrogenase (rxn36731): beta-D-Glucose + Ubidecarenone => Gluconolactone + ubiquinol(10). EC 1.1.5.2; MetaCyc GLUCDEHYDROG-RXN, RXN0-6373; also called D-glucose:ubiquinone oxidoreductase; Glucose dehydrogenase (pyrroloquinoline-quinone); Quinoprotein glucose dehydrogenase; bound glucose dehydrogenase; obsolete duplicate of rxn36728, rxn39003
Quinoprotein glucose dehydrogenase (rxn38876): beta-D-Glucose + coenzyme-Q7 => Gluconolactone + ubiquinol(7). EC 1.1.5.2; also called Glucose dehydrogenase (pyrroloquinoline-quinone); glucose dehydrogenase
Quinoprotein glucose dehydrogenase (rxn38877): beta-D-Glucose + Ubiquinone-6 <=> Gluconolactone + QH2. EC 1.1.5.2; also called Glucose dehydrogenase (pyrroloquinoline-quinone); glucose dehydrogenase; not balanced as written (MI:C:-20/H:-32)
Quinoprotein glucose dehydrogenase (rxn38878): beta-D-Glucose + Ubiquinone-8 <=> Gluconolactone + ubiquinol(8). EC 1.1.5.2; also called Glucose dehydrogenase (pyrroloquinoline-quinone); glucose dehydrogenase
Quinoprotein glucose dehydrogenase (rxn39001): beta-D-Glucose + Ubiquinone-8 => Gluconolactone + Ubiquinol-8. EC 1.1.5.2; MetaCyc GLUCDEHYDROG-RXN, RXN0-6373; also called D-glucose:ubiquinone oxidoreductase; Glucose dehydrogenase (pyrroloquinoline-quinone); bound glucose dehydrogenase; glucose dehydrogenase; obsolete duplicate of rxn36726, rxn36729
Quinoprotein glucose dehydrogenase (rxn39002): beta-D-Glucose + Ubiquinone-9 => Gluconolactone + ubiquinol(9). EC 1.1.5.2; MetaCyc GLUCDEHYDROG-RXN, RXN0-6373; also called D-glucose:ubiquinone oxidoreductase; Glucose dehydrogenase (pyrroloquinoline-quinone); bound glucose dehydrogenase; glucose dehydrogenase; obsolete duplicate of rxn36727, rxn36730
Quinoprotein glucose dehydrogenase (rxn39003): beta-D-Glucose + Ubidecarenone => Gluconolactone + ubiquinol(10). EC 1.1.5.2; MetaCyc GLUCDEHYDROG-RXN, RXN0-6373; also called D-glucose:ubiquinone oxidoreductase; Glucose dehydrogenase (pyrroloquinoline-quinone); bound glucose dehydrogenase; glucose dehydrogenase; obsolete duplicate of rxn36728, rxn36731
unnamed reaction (rxn47695): D-Glucose [outside] + Ubiquinones [inside] <=> Gluconolactone [outside] + Ubiquinols [inside]. EC 1.1.5.2; MetaCyc RXN0-6373
sn-Glycerol-3-phosphate:(acceptor) 2-oxidoreductase (rxn00616): Glycerone-phosphate + FADH2 => FAD + Glycerol-3-phosphate. EC 1.1.5.3, 1.1.99.5; KEGG R00848; BiGG G3PD, G3PDm; Rhea 31283, 31284, 31285, 31286; also called glycerol-3-phosphate dehydrogenase (FAD)
sn-glycerol 3-phosphate:ubiquinone-8 oxidoreductase (rxn08556): Glycerol-3-phosphate + Ubiquinone-8 => Glycerone-phosphate + Ubiquinol-8. EC 1.1.5.3, 1.1.99.5; MetaCyc GLYC3PDEHYDROG-RXN, RXN0-5258, RXN0-5260; BiGG G3PD5; Rhea 28751, 28752, 28753, 28754; also called DL-glycerol 3-phosphate oxidase (misleading); FAD-GPDH; FAD-dependent glycerol-3-phosphate dehydrogenase; FAD-dependent sn-glycerol-3-phosphate dehydrogenase
anaerobic glycerol-3-phosphate dehydrogenase (rxn08558): Glycerol-3-phosphate + 2-Demethylmenaquinone 8 <=> Glycerone-phosphate + 2-Demethylmenaquinol 8. EC 1.1.5.3, 1.1.99.5; MetaCyc RXN0-5260; BiGG G3PD7; also called DL-glycerol 3-phosphate oxidase (misleading); FAD-GPDH; FAD-dependent glycerol-3-phosphate dehydrogenase; FAD-dependent sn-glycerol-3-phosphate dehydrogenase
sn-glycerol 3-phosphate:ubiquinone oxidoreductase (rxn14017): Glycerol-3-phosphate + Q <=> Glycerone-phosphate + QH2. EC 1.1.5.3; KEGG R08657
sn-glycerol 3-phosphate:quinone oxidoreductase (rxn14229): Glycerol-3-phosphate + Chinone => Glycerone-phosphate + Quinol. EC 1.1.5.3; KEGG R00849; also called R_sn_glycerol_3_phosphate_quinone_oxidoreductase
sn-glycerol 3-phosphate:ubiquinone oxidoreductase (rxn26180): Glycerol-3-phosphate + Ubiquinones <=> Glycerone-phosphate + Ubiquinols. EC 1.1.5.3; MetaCyc RXN0-5258, RXN0-5260
sn-glycerol 3-phosphate:ubiquinone oxidoreductase (rxn26187): Glycerol-3-phosphate + Ubiquinones <=> Glycerone-phosphate + Ubiquinols. EC 1.1.5.3; MetaCyc RXN0-5258, RXN0-5260; obsolete duplicate of rxn26180, rxn28691, rxn28692, rxn28693
anaerobic glycerol-3-phosphate dehydrogenase (rxn26196): Glycerol-3-phosphate + ETR-Quinones <=> Glycerone-phosphate + ETR-Quinols. EC 1.1.5.3; MetaCyc RXN-15745, RXN0-5260; also called DL-glycerol 3-phosphate oxidase (misleading); FAD-GPDH; FAD-dependent glycerol-3-phosphate dehydrogenase; FAD-dependent sn-glycerol-3-phosphate dehydrogenase
anaerobic glycerol-3-phosphate dehydrogenase (rxn26215): Glycerol-3-phosphate + ETR-Quinones <=> Glycerone-phosphate + ETR-Quinols. EC 1.1.5.3; MetaCyc RXN-15745, RXN0-5260; also called DL-glycerol 3-phosphate oxidase (misleading); FAD-GPDH; FAD-dependent glycerol-3-phosphate dehydrogenase; FAD-dependent sn-glycerol-3-phosphate dehydrogenase; obsolete duplicate of rxn26196, rxn26244, rxn28696, rxn28698
anaerobic glycerol-3-phosphate dehydrogenase (rxn26238): Glycerol-3-phosphate + Ubiquinone-8 => Glycerone-phosphate + Ubiquinol-8. EC 1.1.5.3, 1.1.99.5; MetaCyc GLYC3PDEHYDROG-RXN, RXN0-5258, RXN0-5260; BiGG G3PD5; Rhea 28751, 28752, 28753, 28754; also called DL-glycerol 3-phosphate oxidase (misleading); FAD-GPDH; FAD-dependent glycerol-3-phosphate dehydrogenase; FAD-dependent sn-glycerol-3-phosphate dehydrogenase; obsolete duplicate of rxn08556, rxn27896, rxn37442, rxn37803
anaerobic glycerol-3-phosphate dehydrogenase (rxn26244): Glycerol-3-phosphate + ETR-Quinones <=> Glycerone-phosphate + ETR-Quinols. EC 1.1.5.3; MetaCyc RXN-15745, RXN0-5260; also called DL-glycerol 3-phosphate oxidase (misleading); FAD-GPDH; FAD-dependent glycerol-3-phosphate dehydrogenase; FAD-dependent sn-glycerol-3-phosphate dehydrogenase; obsolete duplicate of rxn26196, rxn26215, rxn28696, rxn28698
sn-glycerol 3-phosphate:ubiquinone-8 oxidoreductase (rxn27896): Glycerol-3-phosphate + Ubiquinone-8 => Glycerone-phosphate + Ubiquinol-8. EC 1.1.5.3, 1.1.99.5; MetaCyc GLYC3PDEHYDROG-RXN, RXN0-5258, RXN0-5260; BiGG G3PD5; Rhea 28751, 28752, 28753, 28754; also called DL-glycerol 3-phosphate oxidase (misleading); FAD-GPDH; FAD-dependent glycerol-3-phosphate dehydrogenase; FAD-dependent sn-glycerol-3-phosphate dehydrogenase; obsolete duplicate of rxn08556, rxn26238, rxn37442, rxn37803
RXN-6841.m (rxn28327): Glycerone-phosphate + FADH2 => FAD + Glycerol-3-phosphate. EC 1.1.5.3, 1.1.99.5; KEGG R00848; BiGG G3PD, G3PDm; Rhea 31283, 31284, 31285, 31286; also called glycerol-3-phosphate dehydrogenase (FAD); sn-Glycerol-3-phosphate:(acceptor) 2-oxidoreductase; obsolete duplicate of rxn00616
Glycerol-3-phosphate dehydrogenase (rxn28503): Glycerol-3-phosphate + Quinones <=> Glycerone-phosphate + Reduced-Quinones. EC 1.1.5.3
Glycerol-3-phosphate dehydrogenase (rxn28511): Glycerol-3-phosphate + Quinones <=> Glycerone-phosphate + Reduced-Quinones. EC 1.1.5.3; obsolete duplicate of rxn28503, rxn28519
Glycerol-3-phosphate dehydrogenase (rxn28519): Glycerol-3-phosphate + Quinones <=> Glycerone-phosphate + Reduced-Quinones. EC 1.1.5.3; obsolete duplicate of rxn28503, rxn28511
sn-glycerol 3-phosphate:ubiquinone oxidoreductase (rxn28691): Glycerol-3-phosphate + Ubiquinones <=> Glycerone-phosphate + Ubiquinols. EC 1.1.5.3; MetaCyc RXN0-5258, RXN0-5260; obsolete duplicate of rxn26180, rxn26187, rxn28692, rxn28693
sn-glycerol 3-phosphate:ubiquinone oxidoreductase (rxn28692): Glycerol-3-phosphate + Ubiquinones <=> Glycerone-phosphate + Ubiquinols. EC 1.1.5.3; MetaCyc RXN0-5258, RXN0-5260; obsolete duplicate of rxn26180, rxn26187, rxn28691, rxn28693
sn-glycerol 3-phosphate:ubiquinone oxidoreductase (rxn28693): Glycerol-3-phosphate + Ubiquinones <=> Glycerone-phosphate + Ubiquinols. EC 1.1.5.3; MetaCyc RXN0-5258, RXN0-5260; obsolete duplicate of rxn26180, rxn26187, rxn28691, rxn28692
RXN0-5260.d (rxn28696): Glycerol-3-phosphate + ETR-Quinones <=> Glycerone-phosphate + ETR-Quinols. EC 1.1.5.3; MetaCyc RXN-15745, RXN0-5260; also called DL-glycerol 3-phosphate oxidase (misleading); FAD-GPDH; FAD-dependent glycerol-3-phosphate dehydrogenase; FAD-dependent sn-glycerol-3-phosphate dehydrogenase; obsolete duplicate of rxn26196, rxn26215, rxn26244, rxn28698
RXN0-5260.w (rxn28698): Glycerol-3-phosphate + ETR-Quinones <=> Glycerone-phosphate + ETR-Quinols. EC 1.1.5.3; MetaCyc RXN-15745, RXN0-5260; also called DL-glycerol 3-phosphate oxidase (misleading); FAD-GPDH; FAD-dependent glycerol-3-phosphate dehydrogenase; FAD-dependent sn-glycerol-3-phosphate dehydrogenase; obsolete duplicate of rxn26196, rxn26215, rxn26244, rxn28696
R_sn_glycerol_3_phosphate_quinone_oxidoreductase (rxn31406): Glycerol-3-phosphate + Chinone => Glycerone-phosphate + Quinol. EC 1.1.5.3; KEGG R00849; also called sn-glycerol 3-phosphate:quinone oxidoreductase; obsolete duplicate of rxn14229
sn-glycerol 3-phosphate:ubiquinone oxidoreductase (rxn37440): Glycerol-3-phosphate + Ubiquinone-9 => Glycerone-phosphate + ubiquinol(9). EC 1.1.5.3; MetaCyc RXN0-5258, RXN0-5260; also called DL-glycerol 3-phosphate oxidase (misleading); FAD-GPDH; FAD-dependent glycerol-3-phosphate dehydrogenase; FAD-dependent sn-glycerol-3-phosphate dehydrogenase
sn-glycerol 3-phosphate:ubiquinone oxidoreductase (rxn37441): Glycerol-3-phosphate + Ubidecarenone => Glycerone-phosphate + ubiquinol(10). EC 1.1.5.3, 1.1.99.5; MetaCyc RXN0-5258, RXN0-5260; also called DL-glycerol 3-phosphate oxidase (misleading); FAD-GPDH; FAD-dependent glycerol-3-phosphate dehydrogenase; FAD-dependent sn-glycerol-3-phosphate dehydrogenase
sn-glycerol 3-phosphate:ubiquinone oxidoreductase (rxn37442): Glycerol-3-phosphate + Ubiquinone-8 => Glycerone-phosphate + Ubiquinol-8. EC 1.1.5.3, 1.1.99.5; MetaCyc GLYC3PDEHYDROG-RXN, RXN0-5258, RXN0-5260; BiGG G3PD5; Rhea 28751, 28752, 28753, 28754; also called DL-glycerol 3-phosphate oxidase (misleading); FAD-GPDH; FAD-dependent glycerol-3-phosphate dehydrogenase; FAD-dependent sn-glycerol-3-phosphate dehydrogenase; obsolete duplicate of rxn08556, rxn26238, rxn27896, rxn37803
sn-glycerol 3-phosphate:ubiquinone oxidoreductase (rxn37443): Glycerol-3-phosphate + Ubiquinone-9 => Glycerone-phosphate + ubiquinol(9). EC 1.1.5.3; MetaCyc RXN0-5258, RXN0-5260; also called DL-glycerol 3-phosphate oxidase (misleading); FAD-GPDH; FAD-dependent glycerol-3-phosphate dehydrogenase; FAD-dependent sn-glycerol-3-phosphate dehydrogenase; obsolete duplicate of rxn37440, rxn37448, rxn37637
sn-glycerol 3-phosphate:ubiquinone oxidoreductase (rxn37444): Glycerol-3-phosphate + Ubidecarenone => Glycerone-phosphate + ubiquinol(10). EC 1.1.5.3, 1.1.99.5; MetaCyc RXN0-5258, RXN0-5260; also called DL-glycerol 3-phosphate oxidase (misleading); FAD-GPDH; FAD-dependent glycerol-3-phosphate dehydrogenase; FAD-dependent sn-glycerol-3-phosphate dehydrogenase; obsolete duplicate of rxn37441, rxn37449, rxn38989
anaerobic glycerol-3-phosphate dehydrogenase (rxn37445): Glycerol-3-phosphate + Vitamin K1 <=> Glycerone-phosphate + Phytonadiol. EC 1.1.5.3; MetaCyc RXN0-5260; also called DL-glycerol 3-phosphate oxidase (misleading); FAD-GPDH; FAD-dependent glycerol-3-phosphate dehydrogenase; FAD-dependent sn-glycerol-3-phosphate dehydrogenase
anaerobic glycerol-3-phosphate dehydrogenase (rxn37446): Glycerol-3-phosphate + Vitamin K1 <=> Glycerone-phosphate + Phytonadiol. EC 1.1.5.3; MetaCyc RXN0-5260; also called DL-glycerol 3-phosphate oxidase (misleading); FAD-GPDH; FAD-dependent glycerol-3-phosphate dehydrogenase; FAD-dependent sn-glycerol-3-phosphate dehydrogenase; obsolete duplicate of rxn37445, rxn37450, rxn37635
anaerobic glycerol-3-phosphate dehydrogenase (rxn37447): Glycerol-3-phosphate + 2-Demethylmenaquinone 8 <=> Glycerone-phosphate + 2-Demethylmenaquinol 8. EC 1.1.5.3, 1.1.99.5; MetaCyc RXN0-5260; BiGG G3PD7; also called DL-glycerol 3-phosphate oxidase (misleading); FAD-GPDH; FAD-dependent glycerol-3-phosphate dehydrogenase; FAD-dependent sn-glycerol-3-phosphate dehydrogenase; obsolete duplicate of rxn08558, rxn37451
anaerobic glycerol-3-phosphate dehydrogenase (rxn37448): Glycerol-3-phosphate + Ubiquinone-9 => Glycerone-phosphate + ubiquinol(9). EC 1.1.5.3; MetaCyc RXN0-5258, RXN0-5260; also called DL-glycerol 3-phosphate oxidase (misleading); FAD-GPDH; FAD-dependent glycerol-3-phosphate dehydrogenase; FAD-dependent sn-glycerol-3-phosphate dehydrogenase; obsolete duplicate of rxn37440, rxn37443, rxn37637
anaerobic glycerol-3-phosphate dehydrogenase (rxn37449): Glycerol-3-phosphate + Ubidecarenone => Glycerone-phosphate + ubiquinol(10). EC 1.1.5.3, 1.1.99.5; MetaCyc RXN0-5258, RXN0-5260; also called DL-glycerol 3-phosphate oxidase (misleading); FAD-GPDH; FAD-dependent glycerol-3-phosphate dehydrogenase; FAD-dependent sn-glycerol-3-phosphate dehydrogenase; obsolete duplicate of rxn37441, rxn37444, rxn38989
anaerobic glycerol-3-phosphate dehydrogenase (rxn37450): Glycerol-3-phosphate + Vitamin K1 <=> Glycerone-phosphate + Phytonadiol. EC 1.1.5.3; MetaCyc RXN0-5260; also called DL-glycerol 3-phosphate oxidase (misleading); FAD-GPDH; FAD-dependent glycerol-3-phosphate dehydrogenase; FAD-dependent sn-glycerol-3-phosphate dehydrogenase; obsolete duplicate of rxn37445, rxn37446, rxn37635
anaerobic glycerol-3-phosphate dehydrogenase (rxn37451): Glycerol-3-phosphate + 2-Demethylmenaquinone 8 <=> Glycerone-phosphate + 2-Demethylmenaquinol 8. EC 1.1.5.3, 1.1.99.5; MetaCyc RXN0-5260; BiGG G3PD7; also called DL-glycerol 3-phosphate oxidase (misleading); FAD-GPDH; FAD-dependent glycerol-3-phosphate dehydrogenase; FAD-dependent sn-glycerol-3-phosphate dehydrogenase; obsolete duplicate of rxn08558, rxn37447
Glycerol-3-phosphate dehydrogenase (rxn37632): Glycerol-3-phosphate + Demethylphylloquinone <=> Glycerone-phosphate + 3-phytyl-1,4-naphtoquinol. EC 1.1.5.3
Glycerol-3-phosphate dehydrogenase (rxn37633): 2 H+ + Glycerol-3-phosphate + Plastoquinone A <=> Glycerone-phosphate + plastoquinol A. EC 1.1.5.3
Glycerol-3-phosphate dehydrogenase (rxn37634): Glycerol-3-phosphate + Ubiquinone-8 <=> Glycerone-phosphate + ubiquinol(8). EC 1.1.5.3
Glycerol-3-phosphate dehydrogenase (rxn37635): Glycerol-3-phosphate + Vitamin K1 <=> Glycerone-phosphate + Phytonadiol. EC 1.1.5.3; MetaCyc RXN0-5260; also called DL-glycerol 3-phosphate oxidase (misleading); FAD-GPDH; FAD-dependent glycerol-3-phosphate dehydrogenase; FAD-dependent sn-glycerol-3-phosphate dehydrogenase; obsolete duplicate of rxn37445, rxn37446, rxn37450
Glycerol-3-phosphate dehydrogenase (rxn37636): Glycerol-3-phosphate + Demethylphylloquinone <=> Glycerone-phosphate + 3-phytyl-1,4-naphtoquinol. EC 1.1.5.3; obsolete duplicate of rxn37632
Glycerol-3-phosphate dehydrogenase (rxn37637): Glycerol-3-phosphate + Ubiquinone-9 => Glycerone-phosphate + ubiquinol(9). EC 1.1.5.3; MetaCyc RXN0-5258, RXN0-5260; also called DL-glycerol 3-phosphate oxidase (misleading); FAD-GPDH; FAD-dependent glycerol-3-phosphate dehydrogenase; FAD-dependent sn-glycerol-3-phosphate dehydrogenase; obsolete duplicate of rxn37440, rxn37443, rxn37448
Glycerol-3-phosphate dehydrogenase (rxn37638): 2 H+ + Glycerol-3-phosphate + Plastoquinone A <=> Glycerone-phosphate + plastoquinol A. EC 1.1.5.3; obsolete duplicate of rxn37633
Glycerol-3-phosphate dehydrogenase (rxn37639): Glycerol-3-phosphate + Ubiquinone-8 <=> Glycerone-phosphate + ubiquinol(8). EC 1.1.5.3; obsolete duplicate of rxn37634
Glycerol-3-phosphate dehydrogenase (rxn37803): Glycerol-3-phosphate + Ubiquinone-8 => Glycerone-phosphate + Ubiquinol-8. EC 1.1.5.3, 1.1.99.5; MetaCyc GLYC3PDEHYDROG-RXN, RXN0-5258, RXN0-5260; BiGG G3PD5; Rhea 28751, 28752, 28753, 28754; also called DL-glycerol 3-phosphate oxidase (misleading); FAD-GPDH; FAD-dependent glycerol-3-phosphate dehydrogenase; FAD-dependent sn-glycerol-3-phosphate dehydrogenase; obsolete duplicate of rxn08556, rxn26238, rxn27896, rxn37442
Glycerol-3-phosphate dehydrogenase (rxn38989): Glycerol-3-phosphate + Ubidecarenone => Glycerone-phosphate + ubiquinol(10). EC 1.1.5.3, 1.1.99.5; MetaCyc RXN0-5258, RXN0-5260; also called DL-glycerol 3-phosphate oxidase (misleading); FAD-GPDH; FAD-dependent glycerol-3-phosphate dehydrogenase; FAD-dependent sn-glycerol-3-phosphate dehydrogenase; obsolete duplicate of rxn37441, rxn37444, rxn37449
Glycerol-3-phosphate dehydrogenase (rxn39010): Glycerol-3-phosphate + p-Benzosemiquinone <=> H+ + Glycerone-phosphate + Quinol. EC 1.1.5.3; not balanced as written (CI:1)